Possible Homo sapiens genes, matched automatically to the figure's text: GDNF, NONO, NLRP3, HMGB1

Caption: Neuroprotective effects of EP through multiple mechanisms in CNS diseases. EP exerts neuroprotective effects through multiple protective mechanisms against neurons, astrocytes, and microglia. In neurons, EP scavenges ROS, restores intracellular ATP and NAD⁺ levels, and suppresses excitotoxicity and apoptosis. In astrocytes, EP activates the Nrf2 pathway, leading to the upregulation of antioxidant enzymes, HO-1 and GSH, and the release of GDNF, thereby enhancing neuronal survival. In microglia, EP inhibits NF-κB and NLRP3 inflammasome activation, reducing the expression of pro-inflammatory mediators, such as HMGB1, COX-2, IL-1β, TNF-α, and IL-6. Multiple EP mechanisms promote neuroprotection and functional recovery in CNS diseases by suppressing neuroinflammation, oxidative stress, anti-excitotoxicity, and energy depletion. EP-ethyl pyruvate; CNS-central nervous system; ROS-reactive oxygen species; ATP-adenosine triphosphate; NAD-nicotinamide adenine dinucleotide; Nrf-2-nuclear factor erythroid-2-related factor 2; HO-1-heme oxygenase 1; GSH-glutathione; GDNF-glial cell line-derived neurotrophic factor; NF-κB-nuclear factor-kappa B; NLRP3-NOD-like receptor pyrin domain-containing protein 3; HMGB1-high mobility group box 1; COX-2-cyclooxygenase 2; IL-1β-interleukin 1 beta;-TNF-α-tumor necrosis factor alpha; IL-6-interleukin 6
Paper: Multitargeted Neuroprotective Strategies of Ethyl Pyruvate: From Molecular Mechanisms to Clinical Perspectives in CNS Disorders. Seung-Woo Kim, et al. Biomol Ther (Seoul). 2026 Jul 1;34(4). PMC13324592, F1
Pathway figure: Neuroprotective effects of EP through multiple mechanisms in CNS diseases
